Automatic matches of the figure's words to Homo sapiens gene names (unchecked): BRCA1, TP53, CDC42, GRB2, SRC, PTEN, MTOR

Caption: (A) Molecular subclassification of triple-negative breast cancer (TNBC) based on gene expression profiling. Triple-negative breast cancers have been defined as tumors that are devoid of the expression of estrogen receptor (ER), progesterone receptor (PR), and human epidermal growth factor receptor 2 (HER2). TNBC overlap with (1) basal-like breast cancers; (2) BRCA-mutated tumors; (3) claudin-low tumors; (4) tumors overexpressing EGFR, associated with TP53 mutations or expressing cytokeratins; (5) tumors characterized by immune response signatures; and (6) tumors possessing some special histological types. (B) Schematic molecular pathway identified in TNBC. Multiple signaling cascades are activated in TNBC including those triggered by receptor tyrosine kinases (RTK), G protein-coupled receptor (GPCR), and integrins and their downstream effectors. Ras-mediated signaling commonly occurs through the RTK/growth factor receptor-bound protein 2 (Grb2)/Sos–Ras pathway. Ras directly interacts with and activates Raf. Raf phosphorylates and activates MEK, which in turn phosphorylates and activates MAPKs. Integrin engagement triggers several signaling cascades including those that are mediated by FAK, Src, and cdc42. Activation of RTK and other external stimuli lead to the activation of PI3K pathway. PI3K activates AKT (whereas PTEN inhibits this activation) and then mTOR. The G-proteins bind and activate phospholipase C and activate the nuclear factor kappa B (NF-κB) transcription factor. This network of cell signaling pathways result in the activation of transcription factors that drive genomic signature programs of dysregulated cell cycle progression, proliferation, invasion, and survival.
Paper: Key Players in Choline Metabolic Reprograming in Triple-Negative Breast Cancer. Egidio Iorio, et al. Front Oncol. 2016;6:205. PMC5043614, F1
Pathway figure: Molecular subclassification of triple-negative breast cancer (TNBC) based on gene expression profiling
